Biosynthesis of value-added bioproducts from hemicellulose of biomass through microbial metabolic engineering
Biosynthesis of value-added bioproducts from hemicellulose of biomass through microbial metabolic engineering. Biao Geng, et al. Metab Eng Commun. 2022 Dec;15:e00211. PMC9597109, F4

The strategies of metabolic engineering for converting xylose to value-added bioproducts. Based on the pathway and intermediates of xylose metabolism in microorganisms, different strategies have been developed for value-added bioproduct synthesis.
